# Urea cycle
KEGG network variation map nt06010, Homo sapiens
Category: Pathway view; Amino acid metabolism

## Members
* Urea cycle (N00593): NH3 -- CPS1 >> OTC >> ASS1 >> ASL >> ARG1/2 -> Urea+Ornithine
* Obligate allosteric activation of CPS1 by NAG (N00599): Glu -- NAGS -> NAG == CPS1
* NAGS deficiency in urea cycle (N00600): Glu -- NAGS* // NAG // CPS1

## Diseases
* Urea cycle disorders (H01398)

## Cross-references
* PATH: hsa00220
* MD: hsa_M00029
